Text mining of the figure suggests these Homo sapiens genes: CFB, FGF2, EGF, HGF, NOTCH1, EDNRA, EGFR, RHOA, SRF, ACTB, SP1

Caption: A) The EMT pathway. The boxes show genes with significantly different expression between eribulin sensitive and resistant cell lines (red) and with significantly different expression between eribulin and paclitaxel treatments (blue). B) EMT gene expression between eribulin and paclitaxel. The plot shows the fold-changes of significantly altered genes between paclitaxel and eribulin (red: eribulin vs. control; green: paclitaxel vs. control; blue: eribulin vs. paclitaxel). C) Genes differentiating eribulin sensitivity. The plot shows the fold-changes of significantly altered genes between eribulin sensitive and resistant cell lines (red: resistant; green: sensitive; blue: resistant vs. sensitive).
Paper: Gene Expression Profiling Reveals Epithelial Mesenchymal Transition (EMT) Genes Can Selectively Differentiate Eribulin Sensitive Breast Cancer Cells. Zoltán Dezső, et al. PLoS One. 2014;9(8):e106131. PMC4149521, Figure 4
Pathway figure: Gene Expression Profiling Reveals Epithelial Mesenchymal Transition (EMT) Genes Can Selectively Differentiate Eribulin Sensitive Breast Cancer Cells
